carbofuran degradation I (MetaCyc pathway; reactions matched in BKMS-react)

1. carbofuran + H2O + H+ = carbofuran phenol + methylamine + CO2
   enzyme: N-methylcarbamate hydrolase (EC 3.5.1.137)
   note: natural substrates
   ids: MetaCyc RXN-22229; BRENDA BS460863
2. 3-(2-hydroxy-2-methylpropyl)cyclohexa-3,5-diene-1,2-dione + reduced two electron carrier = 3-(2-hydroxy-2-methylpropyl)benzene-1,2-diol + oxidized electron carrier
   enzyme: no enzyme assigned
   note: natural substrates, generic
   ids: MetaCyc RXN-22232
3. 3-(2-hydroxy-2-methylpropyl)benzene-1,2-diol + dioxygen = (2Z,4E)-2,8-dihydroxy-8-methyl-6-oxonona-2,4-dienoate + H+
   enzyme: no enzyme assigned
   note: natural substrates
   ids: MetaCyc RXN-22233
4. carbofuran phenol + dioxygen + FADH2 = 3-(2-hydroxy-2-methylpropyl)cyclohexa-3,5-diene-1,2-dione + H2O + FAD + H+
   enzyme: no enzyme assigned
   note: natural substrates
   ids: MetaCyc RXN-22490
5. (2Z,4E)-2,8-dihydroxy-8-methyl-6-oxonona-2,4-dienoate + H2O = 3-hydroxy-3-methylbutanoate + (2Z)-2-hydroxypenta-2,4-dienoate + H+
   enzyme: no enzyme assigned
   note: natural substrates
   ids: MetaCyc RXN-22234
Gene names in square brackets are Swiss-Prot proteins with that EC number.